endomorphin 1
organism not stated, Comparative Toxicogenomics Database, MeSH C105293

Interactions in context:
- endomorphin 1 binds to and results in increased activity of OPRM1 protein (PMID 10988119)
